Regulon: PhrR regulon
Species: Pseudomonas aeruginosa PAO1
Database: RegPrecise 3
Biological process: Light-dependent DNA repair
Effector: Blue light; Adenosylcobalamin
Regulator family: MerR
Regulator locus tag: PA4659
Regulog: PhrR - Pseudomonadaceae
Regulator type: Transcription factor
Regulation mode: repressor
Size: 4 genes in 2 operons
Method: comparative genomics reconstruction; positions are relative to the first gene's start codon

Regulated operons:
- COG3380. Site: TGTACATTAAATCAAGCTTGTACA at -73 (score 5.9). Genes: COG3380 (PA4657): Predicted NAD/FAD-dependent oxidoreductase.
- COG3272-phrR-phr. Site: TATACAAATACATTGACCTGTACA at -106 (score 5.9). Genes: COG3272 (PA4658): COG1683: Uncharacterized conserved protein / COG3272: Hypothetical protein YbgA; phrR (PA4659): Transcriptional regulator, MerR family, associated with photolyase; phr (PA4660): Deoxyribodipyrimidine photolyase (EC 4.1.99.3).
